KIF3C (kinesin family member 3C)
Signalling relations curated in SPIKE. Organism: Homo sapiens.

- Interacts with: CDC5L (Y2H) [PMID 17145710]; DISC1 (Y2H) [PMID 17145710]